Causal activity model. Organism: Mus musculus.

1. activity of Abcb1b [mutant phenotype: PMID 29091768]
   is causally upstream of or within step 2 (aldosterone secretion) [mutant phenotype: PMID 29091768]

2. aldosterone secretion
   occurs in: brain [PMID 29091768]

3. activity of Abcb1b [mutant phenotype: PMID 29091768]
   is causally upstream of or within behavior [mutant phenotype: PMID 29091768]

4. activity of Abcb1a [mutant phenotype: PMID 29091768]
   is causally upstream of or within step 5 (aldosterone secretion) [mutant phenotype: PMID 29091768]

5. aldosterone secretion
   occurs in: brain [PMID 29091768]

6. activity of Abcb1a [mutant phenotype: PMID 29091768]
   is causally upstream of or within behavior [mutant phenotype: PMID 29091768]

Gene products: Abcb1a, Abcb1b

Model: Abcb1a, Abcb1b mouse PMID:29091768